TP53 (part 4 of 4)
Organism: Homo sapiens
Identifier: P04637
Protein name: Cellular tumor antigen p53

Regulation collected from pathway and interaction resources:
- Cleavage at Ser20 by CAPN1 [HPRD; PMID 12432277]
- Dephosphorylation at Ser20 by DUSP26 [DEPOD, SIGNOR; PMID 20562916]
- Phosphorylation at Ser20 by CHEK2 [HPRD, KEA, NCI-PID, PhosphoSite, REACH, RLIMS-P, Reactome, SIGNOR, Sparser, dbPTM, phosphoELM; PMID 10673501, 10801407, 11551930, 11709713, 11875057, 12111733, 12242661, 12548019, 15254178, 15489221, 17339337, 10673500, 10710310, 11063934, 11173129, 11223026, 11728459, 12052256, 12957542, 15279785, 15279786, 15467443, 15700044, 16893723, 17118344, 18614044, 18725978, 18778462, 18812180, 19473886, 19544417, 19923893, 19929178, 20081365, 20096447, 20183804, 20526329, 20651945, 20860841, 20950777, 21197464, 21593792, 21625617, 22420423, 22649771, 22778557, 22797063, 22891162, 23144912, 23316480, 23351141, 23470866, 23675047, 23843721, 23892398, 24358900, 24553354, 25174607, 25247188, 25372714, 25404613, 25823026, 27258263, 28038466, 28140789, 29761796, 29805302, 29963241, 30534074, 32257107, 32518522, 32660118, 33322746, 33514736, 33855023, 33924934, 34072430, 34440406, 10570149, 11447225, 12810724, 20041275]; ATM [HPRD, KEA, PhosphoSite, REACH, RLIMS-P, SIGNOR, Sparser, phosphoELM; PMID 10673501, 11551930, 11709713, 11875057, 10801407, 12111733, 12242661, 12548019, 15254178, 15489221, 17570479, 10528155, 10570149, 12767922, 15279786, 17118344, 17174997, 17967874, 19544417, 20183804, 20206688, 20663147, 23824039, 24503238, 24792911, 24877058, 24886358, 25247188, 25823026, 25865756, 26928575, 27258263, 27462439, 28208785, 29963241, 32532965, 32660118, 33716206]; CHEK1 [HPRD, KEA, NCI-PID, PhosphoSite, REACH, RLIMS-P, Reactome, SIGNOR, Sparser, phosphoELM; PMID 10673501, 11551930, 11709713, 10801407, 11223026, 15279786, 15467443, 15659650, 15865930, 16893723, 17118344, 17339337, 18778462, 19473886, 19929178, 20526329, 20860841, 20950777, 21197464, 21593792, 22891162, 23892398, 25823026, 27286446, 28140789, 29963241, 32660118, 33924934]; ATR [HPRD, KEA, PhosphoSite, REACH, Sparser, phosphoELM; PMID 10673501, 11551930, 11709713, 10801407, 11875057, 12111733, 12242661, 12548019, 15254178, 15489221, 10570149, 15279786, 16515730, 17118344, 17174997, 23887651, 24877058, 27286446, 29963241, 32532965, 32660118]; PLK3 [HPRD, KEA, NCI-PID, PhosphoSite, REACH, RLIMS-P, Reactome, SIGNOR, Sparser, phosphoELM; PMID 10673501, 11551930, 11709713, 12242661, 12548019, 10801407, 11875057, 12111733, 15254178, 15489221, 11447225, 16481012, 16581545, 19607708, 20150912, 22852086, 23210979, 24395704, 33514736]; PRKDC [HPRD, KEA, PhosphoSite, REACH, Sparser, phosphoELM; PMID 10673501, 11551930, 11709713, 10801407, 11875057, 12111733, 12242661, 12548019, 15254178, 15489221, 24886358, 32660118]; DAPK1 [HPRD, KEA, PhosphoSite, REACH, SIGNOR, Sparser, phosphoELM; PMID 10801407, 12111733, 15254178, 15489221, 17339337, 25229255, 26626260]; CDK5 [HPRD, PhosphoSite, SIGNOR, Sparser, phosphoELM; PMID 17591690, 26146988, 32655987]; CSNK1D [HPRD, PhosphoSite, SIGNOR, phosphoELM; PMID 10606744, 10734067]; CSNK1A1 [HPRD, PhosphoSite, SIGNOR, Sparser, phosphoELM; PMID 20041275, 29793495]; MAPKAPK2 [HPRD, PhosphoSite, REACH, Sparser, phosphoELM; PMID 15629715, 22828869]; DUSP26 [REACH, SIGNOR; PMID 20562916]; STK17A [HPRD, PhosphoSite, SIGNOR, phosphoELM; PMID 17339337]; MAPK8 [HPRD, PhosphoSite, SIGNOR, phosphoELM; PMID 11896587]; DAPK3 [HPRD, PhosphoSite, SIGNOR, phosphoELM; PMID 17339337]; MAPK9 [HPRD, PhosphoSite, SIGNOR, phosphoELM; PMID 11896587]; PRKAA1 [HPRD, PhosphoSite, phosphoELM]
- Ubiquitination at Lys24 by TRAF6 [SIGNOR; PMID 27818144]
- Phosphorylation at Ser33 by CDK5 [HPRD, KEA, PhosphoSite, REACH, SIGNOR, Sparser, dbPTM, phosphoELM; PMID 11483158, 12064478, 11709713, 16552184, 9372954, 17591690, 21600237, 30254375, 31506563, 33396266, 34925334]; MAPK14 [HPRD, NCI-PID, PhosphoSite, RLIMS-P, SIGNOR, Sparser, phosphoELM; PMID 10581258, 11078726, 11258706, 11283254, 17535811, 22975381, 24818748, 25789565]; CDK7 [HPRD, KEA, PhosphoNetworks, PhosphoSite, RLIMS-P, SIGNOR, dbPTM, phosphoELM; PMID 11483158, 11709713, 12064478, 16552184, 9372954, 17591690]; CDK9 [HPRD, KEA, PhosphoSite, REACH, RLIMS-P, SIGNOR, Sparser, phosphoELM; PMID 11483158, 11709713, 12064478, 16552184, 9372954, 24202322]; GSK3B [HPRD, KEA, PhosphoSite, RLIMS-P, SIGNOR, phosphoELM; PMID 11483158, 12064478, 11709713, 16552184, 17570479, 9372954]; PRKDC [HPRD, KEA, PhosphoSite, RLIMS-P, phosphoELM; PMID 11483158, 11709713, 12064478, 16552184, 9372954]; ATM [HPRD, KEA, PhosphoSite, phosphoELM; PMID 11483158, 11709713, 12064478, 16552184, 9372954]; GSK3A [KEA; PMID 11483158, 11709713, 12064478, 16552184, 9372954]; MAPK13 [SIGNOR, Sparser; PMID 10581258, 24818748]; CCNH [SIGNOR; PMID 9372954]; MNAT1 [SIGNOR; PMID 9372954]; MAPK12 [PhosphoSite, Sparser; PMID 24818748]; CDK16 [HPRD, PhosphoSite, phosphoELM]; CDK2 [HPRD, PhosphoSite, phosphoELM]; CDK1 [HPRD, PhosphoSite, phosphoELM]; CDK4 [HPRD, PhosphoSite, phosphoELM]; CDK6 [HPRD, PhosphoSite, phosphoELM]; CDK3 [HPRD, PhosphoSite, phosphoELM]; CDK10 [HPRD, PhosphoSite, phosphoELM]; CDK8 [HPRD, PhosphoSite, phosphoELM]; CDK19 [HPRD, PhosphoSite, phosphoELM]; CDK11B [HPRD, PhosphoSite, phosphoELM]; CDK13 [HPRD, PhosphoSite, phosphoELM]; CDK12 [HPRD, PhosphoSite, phosphoELM]; CDK17 [HPRD, PhosphoSite, phosphoELM]; CDK18 [HPRD, PhosphoSite, phosphoELM]; CDK20 [HPRD, PhosphoSite, phosphoELM]
- Dephosphorylation at Ser37 by PPP2CA [DEPOD, SIGNOR; PMID 14712210, 17245430, 1848668]; PPP2CB [DEPOD, SIGNOR; PMID 14712210, 17245430, 1848668]; PPP1CC [DEPOD, SIGNOR; PMID 15178317, 16501611]; PPP1CB [DEPOD, SIGNOR; PMID 15178317, 16501611]; PPP1CA [DEPOD, SIGNOR; PMID 15178317, 16501611]; DUSP26 [DEPOD, SIGNOR; PMID 20562916]
- Phosphorylation at Ser37 by ATM [HPRD, KEA, PhosphoSite, REACH, Sparser, phosphoELM; PMID 10673501, 11709713, 11483158, 21945951, 22084686, 22198295, 22797063, 23380594, 24376853, 24395704, 24886358, 25201202, 31296660, 31825845, 32722796, 9561848]; ATR [HPRD, KEA, PhosphoSite, REACH, Sparser, phosphoELM; PMID 10673501, 11709713, 11483158, 10767629, 17976513, 19929178, 22084686, 22797063, 23380594, 24395704, 25201202, 26144601, 28468838, 31296660, 9925639]; PRKDC [HPRD, KEA, PhosphoSite, REACH, RLIMS-P, Sparser, phosphoELM; PMID 10673501, 11709713, 11483158, 17570479, 24503238, 24886358, 27130668, 9561848, 12959929, 15381073]; MAPKAPK5 [HPRD, KEA, PhosphoSite, REACH, SIGNOR, Sparser, dbPTM, phosphoELM; PMID 17254968, 17624785, 19230643, 20849292, 23685072, 24818748, 26295581]; CHEK2 [HPRD, PhosphoNetworks, PhosphoSite, SIGNOR, phosphoELM; PMID 10656682, 10673501, 10710310, 15659650]; CHEK1 [HPRD, KEA, PhosphoSite, SIGNOR, phosphoELM; PMID 10673501, 11709713, 15659650]; DUSP26 [REACH, SIGNOR; PMID 20562916, 27764791]; PPP1CC [SIGNOR; PMID 16501611]; PPP2CA [SIGNOR; PMID 14712210]; PPP2CB [SIGNOR; PMID 14712210]; PPP1CB [SIGNOR; PMID 16501611]; PPP1CA [SIGNOR; PMID 16501611]; CSNK1A1 [PhosphoSite]
- Dephosphorylation at Ser46 by PPP2CA [DEPOD; PMID 14712210, 17245430, 1848668]; PPP2CB [DEPOD; PMID 14712210, 17245430, 1848668]
- Phosphorylation at Ser46 by HIPK2 [HPRD, KEA, NCI-PID, PhosphoSite, REACH, RLIMS-P, SIGNOR, Sparser, phosphoELM; PMID 11780126, 11875057, 16212962, 16729035, 11740489, 12927814, 15865933, 16601678, 17203463, 17210684, 17332358, 17349959, 17906639, 18670638, 18981727, 19128456, 19714248, 19731416, 19828042, 19929178, 19946469, 20171273, 20418953, 20508833, 20849851, 21192925, 21258400, 21855806, 22110707, 22545114, 22889244, 22935610, 23091802, 23169233, 23293771, 23316480, 23536002, 23700162, 23703384, 23717325, 23814485, 23826318, 23945296, 24076654, 24145406, 24211575, 24810057, 24829283, 25210797, 25282590, 25313037, 25364713, 25603354, 25630557, 26113041, 26425652, 26928575, 26942128, 27019364, 27308326, 27308327, 27542736, 27689990, 27787517, 27901482, 28107201, 28122345, 28893313, 30323167, 30520728, 30890658, 30925722, 31066587, 33591310, 33681231, 33842469]; ATM [HPRD, KEA, PhosphoSite, REACH, RLIMS-P, SIGNOR, Sparser, phosphoELM; PMID 11780126, 11875057, 16729035, 17570479, 15177184, 18560558, 20123963, 21258400, 22435726, 22797063, 23380594, 23418564, 24078877, 24810057, 28477117, 29334356]; DYRK2 [HPRD, NCI-PID, PhosphoSite, REACH, RLIMS-P, Reactome, SIGNOR, Sparser, phosphoELM; PMID 17349958, 17906639, 18599021, 19965871, 21258400, 24810057, 24901999, 25603354, 26087959, 26341817, 26804244, 31428617, 32213959, 32462403, 33376136]; CDK5 [HPRD, PhosphoSite, REACH, RLIMS-P, SIGNOR, Sparser, dbPTM, phosphoELM; PMID 17117479, 17591690, 21600237, 26146988, 30254375, 31506563, 32655987, 33396266, 11740489, 11780126, 16377624]; MAPK14 [BEL-Large-Corpus, HPRD, NCI-PID, PhosphoSite, SIGNOR, phosphoELM; PMID 10581258, 15642743, 15657900, 17535811, 17906639]; PRKCD [HPRD, NCI-PID, PhosphoSite, REACH, RLIMS-P, SIGNOR, phosphoELM; PMID 16377624, 17906639, 27130668]; PRKDC [HPRD, PhosphoSite, RLIMS-P, Sparser, phosphoELM; PMID 15381073]; MAPK13 [SIGNOR; PMID 10581258]; MAPK9 [PhosphoSite]; CSNK2A1 [PhosphoSite]
- Dephosphorylation at Thr55 by PPP2CA [DEPOD, SIGNOR; PMID 14712210, 17245430, 1848668]; PPP2CB [DEPOD, SIGNOR; PMID 14712210, 17245430, 1848668]; PPP2R5C [SIGNOR; PMID 17245430]
- Phosphorylation at Thr55 by GRK5 [HPRD, PhosphoSite, REACH, RLIMS-P, SIGNOR, Sparser, dbPTM, phosphoELM; PMID 15053879, 20124405, 24289924, 26029824, 26226012, 27326393, 28673515, 29556568, 34315458]; TAF1 [HPRD, PhosphoSite, REACH, RLIMS-P, SIGNOR, Sparser, dbPTM, phosphoELM; PMID 15053879, 20124405, 24289924, 26029824, 26226012, 27326393, 28673515, 29556568, 34315458]; MAPK1 [HPRD, KEA, PhosphoSite, REACH, RLIMS-P, SIGNOR, Sparser, phosphoELM; PMID 11409876, 15116093]; PPP2R5C [SIGNOR; PMID 17245430]; PPP2CA [SIGNOR; PMID 17245430]; PPP2CB [SIGNOR; PMID 17245430]; GRK2 [PhosphoSite, REACH; PMID 20124405]; MAPK8 [HPRD, PhosphoSite, phosphoELM]; MAPK9 [HPRD, PhosphoSite, phosphoELM]; CSNK2A1 [PhosphoSite]; MAPK3 [HPRD, PhosphoSite, phosphoELM]; MAPK6 [HPRD, PhosphoSite, phosphoELM]; MAPK4 [HPRD, PhosphoSite, phosphoELM]; MAPK7 [HPRD, PhosphoSite, phosphoELM]; MAPK15 [HPRD, PhosphoSite, phosphoELM]; MAPK10 [HPRD, PhosphoSite, phosphoELM]; NLK [HPRD, PhosphoSite, phosphoELM]
- Phosphorylation at Thr81 by MAPK8 [HPRD, KEA, NCI-PID, PhosphoSite, RLIMS-P, SIGNOR; PMID 11283254, 10581258, 11078726, 12531896]
- Phosphorylation at Ser106 by AURKA [PhosphoSite, RLIMS-P, SIGNOR; PMID 23201157]
- Acetylation at Lys120 by KAT6B [SIGNOR; PMID 23431171]; KAT6A [SIGNOR; PMID 23431171]; NAT10 [SIGNOR; PMID 26882543]
- Phosphorylation at Tyr126 by SRC [PhosphoSite, RLIMS-P, SIGNOR; PMID 25071020]
- Phosphorylation at Ser149 by CSNK2A1 [PhosphoSite]
- Phosphorylation at Thr150 by CSNK2A1 [PhosphoSite]
- Phosphorylation at Thr155 by CSNK2A1 [HPRD, KEA, PhosphoSite, SIGNOR; PMID 12628923]
- Phosphorylation at Ser183 by AURKB [PhosphoSite, SIGNOR, dbPTM; PMID 22611192, 20959462]
- Phosphorylation at Thr211 by AURKB [PhosphoSite, SIGNOR; PMID 22611192]
- Phosphorylation at Ser215 by AURKA [KEA, NCI-PID, PhosphoSite, REACH, RLIMS-P, SIGNOR, Sparser, phosphoELM; PMID 15469940, 14702041, 22350019, 22396649, 24089029, 25217103, 28043820, 29455673, 32851091]; AURKB [PhosphoSite, RLIMS-P, SIGNOR, phosphoELM; PMID 22611192]; PAK4 [PhosphoSite, REACH, RLIMS-P, Sparser; PMID 27496712]
- Phosphorylation at Tyr220 by SRC [PhosphoSite, SIGNOR; PMID 25071020]
- Phosphorylation at Arg249 by CDK4 [PhosphoSite]; CDK6 [PhosphoSite]
- Phosphorylation at Ser269 by AURKB [PhosphoSite, RLIMS-P, SIGNOR, Sparser, dbPTM; PMID 20959462, 27933271]; DAPK1 [PhosphoSite]
- Phosphorylation at Thr284 by AURKB [PhosphoSite, SIGNOR, Sparser, dbPTM; PMID 20959462, 27933271]
- Polyubiquitination at Lys291 by MKRN1 [SIGNOR; PMID 19536131]
- Acetylation at Lys292 by EP300 [HPRD; PMID 12724314, 19608861]
- Polyubiquitination at Lys292 by MKRN1 [SIGNOR; PMID 19536131]
- Phosphorylation at Thr304 by LRRK2 [PhosphoSite, REACH, RLIMS-P, Sparser; PMID 26384650, 27914807, 30022868]
- Acetylation at Lys305 by EP300 [HPRD; PMID 12724314, 19608861]
- Phosphorylation at Ser313 by CDK1 [KEA, REACH, Sparser; PMID 7862459, 12767922]; CDK2 [HPRD, KEA, PhosphoSite; PMID 17570479]
- Phosphorylation at Ser314 by CDK2 [HPRD, PhosphoSite]
- Dephosphorylation at Ser315 by CDC14B [DEPOD, HPRD, SIGNOR; PMID 10644693]; CDC14A [DEPOD, HPRD, SIGNOR; PMID 10644693]
- Phosphorylation at Ser315 by AURKA [HPRD, KEA, NCI-PID, PhosphoSite, REACH, RLIMS-P, SIGNOR, Sparser, dbPTM, phosphoELM; PMID 10884347, 12064478, 14702041, 16552184, 1956339, 92065884, 15469940, 15749021, 16441230, 17999753, 18974145, 21502403, 22015590, 22396649, 22864622, 23565200, 24173284, 25217103, 25333414, 25398437, 25634113, 25848977, 27933271, 28043820, 30266789, 31647033, 32606370, 32851091, 33072328, 33451333, 17287340, 19413330]; CDK2 [HPRD, KEA, PhosphoSite, REACH, RLIMS-P, SIGNOR, Sparser, phosphoELM; PMID 10884347, 12064478, 17287340, 19413330, 19664995, 14702041, 16552184, 92065884, 10935507, 11687964, 14640983, 24173284, 7624134]; CDK1 [HPRD, PhosphoSite, REACH, RLIMS-P, SIGNOR, Sparser, phosphoELM; PMID 1584757, 20661218, 20808790, 2156209, 24173284, 26029996, 30481564, 8357826, 8507490, 9467949]; CDK9 [HPRD, KEA, PhosphoSite, SIGNOR, phosphoELM; PMID 10884347, 12064478, 17287340, 19413330, 19664995, 14702041, 16552184, 92065884, 24173284]; CDK5 [HPRD, KEA, PhosphoSite, SIGNOR, phosphoELM; PMID 10884347, 12064478, 17287340, 19413330, 19664995, 14702041, 16552184, 92065884]; CDK5R1 [HPRD, KEA, PhosphoSite, SIGNOR, phosphoELM; PMID 10884347, 12064478, 17287340, 19413330, 19664995, 14702041, 16552184, 92065884]; NEK2 [PhosphoSite, REACH, SIGNOR, Sparser; PMID 30266789, 32907622]; CDK16 [REACH, RLIMS-P, SIGNOR, Sparser; PMID 29344296]; CCNA2 [SIGNOR; PMID 14640983]; CDC14B [SIGNOR; PMID 10644693]; CDC14A [SIGNOR; PMID 10644693]
- Ubiquitination at Lys319 by E4F1 [HPRD, SIGNOR; PMID 17110336]
- Neddylation at Lys320 by FBXO11 [HPRD, SIGNOR; PMID 17098746]
- Ubiquitination at Lys320 by E4F1 [HPRD; PMID 17110336]
- Neddylation at Lys321 by FBXO11 [HPRD, SIGNOR; PMID 17098746]
- Ubiquitination at Lys321 by E4F1 [HPRD, SIGNOR; PMID 17110336]
- Phosphorylation at Tyr327 by NEK10 [REACH, SIGNOR, Sparser; PMID 32561851, 33673578]
- Phosphorylation at Ser366 by CHEK2 [HPRD, PhosphoNetworks, PhosphoSite, REACH, SIGNOR; PMID 10673501, 15659650, 19933256, 21187893, 21526939]; CHEK1 [REACH, SIGNOR; PMID 15659650, 19933256]
- Acetylation at Lys370 by EP300 [HPRD; PMID 9288740]
- Methylation at Lys370 by SMYD2 [dbPTM; PMID 17108971]
- Neddylation at Lys370 by FBXO11 [HPRD; PMID 17098746]
- Phosphorylation at Ser371 by CDK7 [HPRD, KEA, PhosphoSite, SIGNOR, phosphoELM; PMID 9315650, 9571186]; PRKCA [HPRD, KEA, PhosphoSite, SIGNOR, phosphoELM; PMID 9315650, 9571186]; CCNH [SIGNOR; PMID 9315650]; MNAT1 [SIGNOR; PMID 9315650]
- Acetylation at Lys372 by EP300 [HPRD; PMID 9288740]
- Methylation at Lys372 by SETD7 [dbPTM; PMID 15525938, 16415881]
- Neddylation at Lys372 by FBXO11 [HPRD; PMID 17098746]
- Acetylation at Lys373 by EP300 [HPRD, SIGNOR; PMID 9288740, 11070080]
- Deacetylation at Lys373 by HDAC1 [HPRD; PMID 10777477]
- Methylation at Lys373 by EHMT2 [dbPTM; PMID 20118233]; EHMT1 [dbPTM; PMID 20118233]
- Neddylation at Lys373 by FBXO11 [HPRD; PMID 17098746]
- Ubiquitination at Lys373 by MDM2 [HPRD; PMID 11094089, 17110336]
- Phosphorylation at Ser376 by GSK3B [NCI-PID, PhosphoSite, REACH, phosphoELM; PMID 14744935, 23840442]; CDK7 [KEA, PhosphoSite, SIGNOR, phosphoELM; PMID 9315650]; CCNH [SIGNOR; PMID 9315650]; MNAT1 [SIGNOR; PMID 9315650]; PRKCA [PhosphoSite, phosphoELM]
- Phosphorylation at Thr377 by LRRK2 [PhosphoSite, REACH, RLIMS-P, Sparser; PMID 26384650, 27914807, 30022868]; PRKCA [PhosphoSite]
- Phosphorylation at Ser378 by CHEK2 [HPRD, PhosphoSite, REACH, SIGNOR, phosphoELM; PMID 10710310, 15659650, 17339337, 19933256, 21187893, 21526939]; CDK7 [HPRD, KEA, PhosphoSite, SIGNOR, phosphoELM; PMID 1454855, 9315650]; CHEK1 [HPRD, PhosphoSite, REACH, SIGNOR, phosphoELM; PMID 15659650, 19933256]; PRKCA [HPRD, KEA, PhosphoSite, phosphoELM; PMID 1454855, 9315650]; CCNH [SIGNOR; PMID 9315650]; MNAT1 [SIGNOR; PMID 9315650]; PRKACA [HPRD, PhosphoSite, phosphoELM]
- Acetylation at Lys381 by EP300 [HPRD; PMID 19608861, 9288740]
- Neddylation at Lys381 by FBXO11 [HPRD; PMID 17098746]
- Acetylation at Lys382 by EP300 [HPRD, SIGNOR; PMID 19608861, 9744860, 11070080]; KAT6B [SIGNOR; PMID 23431171]; KAT6A [SIGNOR; PMID 23431171]
- Deacetylation at Lys382 by SIRT1 [SIGNOR; PMID 19047049]; HDAC1 [HPRD; PMID 10777477]
- Deacylation at Lys382 by SIRT1 [HPRD; PMID 11672523]
- Methylation at Lys382 by KMT5A [dbPTM; PMID 17707234, 20870725]
- Neddylation at Lys382 by FBXO11 [HPRD; PMID 17098746]
- Neddylation at Lys386 by FBXO11 [HPRD; PMID 17098746]
- Phosphorylation at Thr387 by CHEK1 [PhosphoSite, REACH, SIGNOR; PMID 15659650, 19933256, 25545885]
- Phosphorylation at Ser392 by EIF2AK2 [HPRD, KEA, PhosphoSite, REACH, SIGNOR, Sparser, phosphoELM; PMID 10348343, 10747897, 10884347, 19413330, 1088347, 16083285, 16552184, 9315650, 10935507, 17451862, 21994612, 24283650, 31163577, 32032660, 32813746, 33411764, 34216619]; CDK9 [HPRD, KEA, PhosphoSite, REACH, RLIMS-P, SIGNOR, Sparser, phosphoELM; PMID 10348343, 10747897, 10884347, 19413330, 1088347, 16083285, 16552184, 9315650, 16741955, 23603988, 24202322, 24283650, 24286312]; MAPK14 [HPRD, KEA, NCI-PID, PhosphoSite, SIGNOR, phosphoELM; PMID 10348343, 10747897, 10884347, 19413330, 1088347, 16083285, 16552184, 9315650, 10212189]; CSNK2A1 [HPRD, KEA, PhosphoSite, RLIMS-P, SIGNOR, phosphoELM; PMID 10348343, 10747897, 10884347, 19413330, 1088347, 16083285, 16552184, 9315650, 7936649]; CDK2 [HPRD, KEA, PhosphoSite, SIGNOR, phosphoELM; PMID 10348343, 10747897, 10884347, 19413330, 1088347, 16083285, 16552184, 9315650]; CDK7 [HPRD, KEA, PhosphoSite, SIGNOR, phosphoELM; PMID 10348343, 10747897, 1088347, 10884347, 16083285, 16552184, 9315650]; CSNK2A2 [KEA; PMID 10348343, 10747897, 1088347, 10884347, 16083285, 16552184, 9315650]; STK11 [HPRD, PhosphoSite, REACH, SIGNOR, Sparser, phosphoELM; PMID 17108107, 20815019, 26459766, 34869377]; NUAK1 [HPRD, PhosphoSite, SIGNOR, phosphoELM; PMID 21317932]; MAPK3 [PhosphoSite]; CSNK2B [PhosphoSite]
- Binding partners, no direction known: AIMP2 [DIP, Lit-BM-17; PMID 18695251]; ANXA3 [HPRD, SPIKE; PMID 16169070, 16713569]; ARIH2 [HINT, HPRD, IntAct, Lit-BM-17, SPIKE; PMID 22819825, 16169070, 16713569]; ARL3 [HPRD, SPIKE; PMID 16169070, 16713569]; ASH2L [HINT, IntAct; PMID 19433796, 23870121, 33961781]; BANP [HINT, HPRD; PMID 19303885, 20075864, 12494467, 15701641]; BRCA2 [DIP, HINT, HPRD, IntAct, SPIKE; PMID 20421506, 9811893, 16713569]; BRF1 [BioGRID, HPRD, SPIKE; PMID 8943363, 16713569]; BTBD2 [HPRD, Lit-BM-17, SPIKE; PMID 16169070, 16713569]; BTRC [BioGRID, HINT; PMID 19196987, 21521785]; CABLES1 [HPRD, SPIKE; PMID 11706030, 14637168, 17145710]; CCDC106 [BioGRID, HINT, HPRD, IntAct, Lit-BM-17, SPIKE; PMID 20159018, 30885251, 16169070]; CCL18 [HPRD, InnateDB, SPIKE; PMID 16169070, 16713569]; CCNH [HPRD, Lit-BM-17; PMID 9840937]; CCT5 [HINT, HPRD, IntAct, Lit-BM-17, SPIKE; PMID 22653443, 16169070, 23443559, 25144556, 16713569]; CDC42 [HINT, HPRD, SPIKE; PMID 31478661, 16169070, 16713569]; CEBPZ [HPRD, InnateDB, SPIKE; PMID 12534345, 16713569]; CHD3 [HINT, HPRD, Lit-BM-17, SPIKE; PMID 10961991, 15383276, 16713569]; COX17 [HPRD, SPIKE; PMID 16169070, 16713569]; CR2 [HPRD, SPIKE; PMID 7753047, 16713569]; CUL7 [BioGRID, HINT, IntAct, Lit-BM-17; PMID 17298945, 25003318, 16547496, 16875676, 17229476, 17942889, 22653443, 33961781, 34591612, 34591642, 35982156, 17332328, 23443559, 24711643, 25609649, 26186194]; CUL9 [HINT, HPRD, IntAct, Lit-BM-17; PMID 12526791, 15558054, 18230339, 22653443, 33961781, 34591612, 34591642, 16875676, 17229476, 17332328, 17380154, 21487039, 23443559, 25609649, 26186194]; CXXC1 [IntAct, Lit-BM-17; PMID 23870121]; DBT [Cui2007, Wang]; DHCR24 [BioGRID, HPRD; PMID 15577914]; DLEU1 [HPRD, SPIKE; PMID 16169070, 16713569]; DROSHA [HINT, IntAct; PMID 19626115, 24219989]; DVL2 [HPRD, IntAct, SPIKE; PMID 16189514, 16713569, 27107012, 31515488]; EEF2 [BioGRID, HPRD, SPIKE; PMID 12891704, 16713569]; EFEMP2 [HPRD, Lit-BM-17, SPIKE; PMID 10380882, 16713569]
- Binding partners, no direction known: EIF2S2 [HPRD, SPIKE; PMID 16169070, 16713569]; ELL [HPRD, Lit-BM-17, SPIKE; PMID 10358050, 8016121, 16713569]; ERCC3 [HINT, HPRD, SPIKE; PMID 12379483, 7663514, 8612585, 16713569]; ERH [HPRD, SPIKE; PMID 16169070, 16713569]; ETS2 [DIP, IntAct; PMID 26331536]; FXYD6 [HPRD, SPIKE; PMID 16169070, 16713569]; GPS2 [HPRD, SPIKE; PMID 11486030, 16713569]; GSTM4 [HPRD, SPIKE; PMID 16169070, 16713569]; GTF2H1 [BioGRID, DOMINO, HINT, HPRD, IntAct, Lit-BM-17, SPIKE; PMID 7935417, 18354501, 16793543, 18160537, 25216154, 8612585, 16713569]; GTSE1 [KEGG]; HMGB2 [HPRD, SPIKE; PMID 11748232, 16713569]; HNF4A [BioGRID, HINT, HPRD, IntAct, SPIKE; PMID 11818510, 33961781, 16713569, 16895524]; HSPA1L [Lit-BM-17, SPIKE; PMID 17184779, 23443559, 25241761]; HSPA9 [HINT, HPRD, IntAct, Lit-BM-17, SPIKE; PMID 11900485, 17184779, 20153329, 22340593, 22726440, 23443559, 25144556, 16713569]; ING4 [BioGRID, HINT, HPRD, Lit-BM-17, SPIKE; PMID 18775696, 15251430, 15882981, 20053357, 23967213, 31754246, 12750254, 17954561, 21177815, 21454715, 16713569]; IP6K2 [DIP, IntAct; PMID 21078964]; JMJD6 [DIP, IntAct; PMID 24667498]; KCP [KEGG]; KPNA2 [HPRD, SPIKE; PMID 10930427, 16713569]; KPNB1 [HPRD, SPIKE; PMID 11297531, 16713569]; LAMA4 [HPRD, Lit-BM-17, SPIKE; PMID 16169070, 25241761, 16713569]; LYPLA1 [KEGG]; MAD2L1BP [HPRD, SPIKE; PMID 16169070, 16713569]; MAGEA2 [DIP, HINT, IntAct; PMID 16847267, 20864041]; MAGEB18 [HPRD, IntAct, SPIKE; PMID 16189514, 16713569, 31515488, 17145710]; MAP1B [DOMINO, SPIKE; PMID 18656471]; MED17 [HPRD, SPIKE; PMID 10198638, 16713569]; MIF [BioGRID, HPRD; PMID 26980763, 18815136]; MPHOSPH6 [HPRD, SPIKE; PMID 16169070, 16713569]; MTA1 [HINT, HPRD, SPIKE; PMID 12920132, 19837670, 16713569]
- Binding partners, no direction known: NAP1L1 [HPRD, SPIKE; PMID 14966293]; NCL [HINT, HPRD, Lit-BM-17, SPIKE; PMID 12138209, 22103682, 26238070, 16713569]; NEDD8 [HINT, HPRD, Wang; PMID 17098746, 22653443, 16620772]; NFKBIA [HINT, HPRD, Lit-BM-17, SPIKE; PMID 11799106, 15969767, 16713569]; NMT1 [HPRD, SPIKE; PMID 16530191]; NMT2 [HPRD, SPIKE; PMID 16530191]; NQO1 [BioGRID, DIP, HPRD; PMID 14634213, 12529318]; OTUD5 [HINT, Lit-BM-17; PMID 19615732, 24143256, 25499082]; PAFAH1B3 [HPRD, SPIKE; PMID 16169070, 16713569]; PARK7 [BioGRID, KEGG; PMID 22683601]; PBK [BioGRID, HINT, HPRD, IntAct, Lit-BM-17; PMID 32237067, 17482142, 20622899]; PCDHA4 [HPRD, SPIKE; PMID 16169070, 16713569]; PER2 [HINT, Lit-BM-17; PMID 25103245, 27834218]; PIAS2 [HINT, Lit-BM-17; PMID 11867732, 19339993, 18624398, 25241761]; PIAS4 [HINT, HPRD, Lit-BM-17, SPIKE; PMID 11388671, 15383276, 16713569]; PNP [HPRD, SPIKE; PMID 16169070, 16713569]; POLA1 [HPRD, SPIKE; PMID 11917009, 16713569]; POLQ [KEGG]; PPA1 [HPRD, SPIKE; PMID 16169070, 16713569]; PPP2R1A [BioGRID, IntAct, Lit-BM-17, SPIKE; PMID 12665691, 17245430, 25241761]; PRKRA [HPRD, SPIKE; PMID 9010216, 16713569]; PRMT1 [HPRD, SPIKE, Wang; PMID 15186775, 16713569]; PRSS55 [KEGG]; PSMD11 [HPRD, SPIKE; PMID 16169070, 16713569]; PSME3 [HINT, HPRD, SPIKE; PMID 18309296, 21084564]; RAB4A [HPRD, SPIKE; PMID 16169070, 16713569]; RANBP9 [HINT, Lit-BM-17; PMID 18307271, 22653443]; RBPJ [DIP, IntAct; PMID 26302407]; RNF128 [HINT, Lit-BM-17; PMID 23370271, 31715145]; RNF13 [KEGG]
- Binding partners, no direction known: RPA1 [BioGRID, DIP, HINT, HPRD, Lit-BM-17, SPIKE; PMID 11751427, 23267009, 8663296, 15489903, 15735006, 16234232, 9121469, 8361542, 17145710]; RPL5 [HINT, IntAct; PMID 22653443, 34591612, 35512704]; RPS27A [DIP, DOMINO; PMID 12640129, 17470788, 17592138, 18172499, 18359851, 18413597, 18695251, 19196987, 19556538, 19805293, 20173098, 21857681, 22056774, 24667498, 17290220]; RYBP [HINT, IntAct, SPIKE; PMID 19098711, 34316702]; S100A1 [HINT, IntAct; PMID 20591429, 32497081, 31837246]; S100A8 [BioGRID, HINT, HPRD, SPIKE; PMID 35654045, 16169070, 16713569]; SAT1 [HPRD, SPIKE; PMID 16169070, 16713569]; SCAMP1 [HPRD, SPIKE; PMID 16713569]; SERPINB9 [HPRD, SPIKE; PMID 16169070, 16713569]; SESN3 [KEGG]; SIN3A [HINT, HPRD, SPIKE; PMID 10521394, 10823891, 11359905, 16713569]; SLC12A9 [KEGG]; SLC7A11 [KEGG]; SMAD2 [BioGRID, CancerCellMap, HINT, HPRD, IntAct, Lit-BM-17, NetPath, SPIKE, Wang; PMID 19580641, 12732139, 19345189, 25670079, 25241761, 23687300]; SMAD3 [HPRD, NetPath; PMID 12732139]; SMARCB1 [HPRD, SPIKE; PMID 11950834, 16713569]; SMN1 [HINT, HPRD, Lit-BM-17, SPIKE; PMID 11704667, 21900206, 16713569]; SNRPN [HPRD, SPIKE; PMID 16169070, 16713569]; SP1 [BioGRID, HINT, HPRD, SPIKE, Wang; PMID 15574328, 23650532, 8463313, 9492043, 9685344, 11384995, 12665570, 15674334, 15710382, 15790310, 19846904, 21831840, 14710355, 16713569]; SPZ1 [KEGG]; SSTR3 [HPRD, SPIKE; PMID 8961277, 16713569]; STUB1 [BioGRID, HINT; PMID 22254155, 29953728, 15001357, 15911628, 17666403, 20618441, 23134341, 25543083, 26330542, 30911017, 34591612]; STX5 [HPRD, SPIKE; PMID 16169070, 16713569]; SULT1E1 [HPRD, SPIKE; PMID 16169070, 16713569]; SUMO1 [DIP, HINT, HPRD, IntAct, Lit-BM-17, SPIKE, Wang; PMID 16732283, 19684601, 20534433, 10961991, 11867732, 16122737, 17060459, 19246003, 20861261, 20972456, 15576338, 15931224, 16713569]; SYVN1 [HPRD, IntAct, SPIKE; PMID 17170702]; TADA3 [HPRD, SPIKE; PMID 11707411, 16713569]; TAF1A [HPRD, SPIKE; PMID 10913176, 16713569]; TAF1B [HPRD, SPIKE; PMID 10913176, 16713569]; TAF1C [HPRD, SPIKE; PMID 10913176, 16713569]
- Binding partners, no direction known: TAF6 [DIP, HINT; PMID 7809597, 20096117]; TAF9 [BioGRID, DIP, HINT, HPRD; PMID 11278372, 7761466, 7809597, 26282181]; TBP [BioGRID, HINT, HPRD, Lit-BM-17, SPIKE; PMID 1465435, 8395834, 8405994, 12379483, 7799929, 8083962, 9349482, 10359315, 11313951, 16713569]; TEP1 [HPRD, KEGG, SPIKE; PMID 10597287, 16713569]; TFAP2A [HINT, HPRD, Lit-BM-17, SPIKE; PMID 12226108, 16288208, 16713569]; TFAP2C [HPRD, SPIKE; PMID 12226108, 16713569]; TFDP1 [HINT, HPRD, SPIKE; PMID 8557038, 8816502, 16713569]; THAP8 [HPRD, SPIKE; PMID 16169070, 16713569]; THRB [BioGRID, HPRD, SPIKE; PMID 11258898, 8633054, 16713569]; TK1 [HPRD, Lit-BM-17, SPIKE; PMID 16169070, 21900206, 16713569]; TOP1 [BioGRID, HPRD, Lit-BM-17, SPIKE; PMID 10468612, 11805286, 18697815, 8639538, 16713569]; TOP2A [HPRD, SPIKE; PMID 10666337, 16713569, 19377505]; TOP2B [HPRD, SPIKE; PMID 10666337, 16713569, 19377505]; TPT1 [HINT, IntAct, Lit-BM-17; PMID 21081126, 22451927, 22157679]; TSG101 [HPRD, SPIKE; PMID 11172000, 16713569]; TXN [BioGRID, HINT; PMID 19681600, 15824742]; UBA52 [DIP, DOMINO, HINT; PMID 12640129, 17470788, 17592138, 18172499, 18359851, 18413597, 18695251, 19196987, 19556538, 19805293, 20173098, 21857681, 22056774, 24667498, 17290220]; UBC [DIP, DOMINO, HINT, IntAct, SPIKE; PMID 12640129, 17470788, 17592138, 18172499, 18359851, 18413597, 18695251, 19196987, 19556538, 19805293, 20173098, 21857681, 22056774, 24667498, 17290220, 15989956, 16579792, 17098746, 17139261, 17159902, 17170702, 17268548, 17568776, 17879958, 18309296, 18388957, 18566590, 19098711, 19332559, 19364824, 19483087, 19536131, 19619542, 19798103, 19816404, 19857530, 20124408, 20694676, 20847049, 21521785, 21965653]; USP28 [BioGRID, HINT; PMID 27371829, 22653443]; WDR33 [HPRD, SPIKE; PMID 16169070, 16713569]; WWOX [BioGRID, HINT, HPRD, Lit-BM-17, SPIKE; PMID 31315632, 11058590, 15580310, 16219768, 12514174, 14965474, 16713569]; YBX1 [HINT, HPRD, InnateDB, SPIKE; PMID 11175333, 15136035, 11973333, 16713569]; ZCCHC10 [HPRD, SPIKE; PMID 16169070, 16713569]; ZHX1 [HPRD, SPIKE; PMID 15383276, 16713569]; ZNF24 [HPRD, SPIKE; PMID 16169070, 16713569]; ZNF385A [KEGG]

Intercellular roles and location: intracellular, ligand
SIGNOR pathways: Acute Myeloid Leukemia; Cell cycle: G1/S phase transition; Cell cycle: G2/M phase transition; Colorectal Carcinoma; EBV infection; GPCR_CRC; Glycolysis and Gluconeogenesis; Luminal Breast Cancer; Malignant Melanoma; Mitochondrial Control of Apoptosis; Non-small-cell lung cancer (NSCLC); P38 Signaling; Pancreatic ductal adenocarcinoma (PDA); Pentose phosphate pathway; Prostate Cancer
NetPath pathways: Androgen receptor (AR); Epidermal growth factor receptor (EGFR); Ghrelin; Notch; Oncostatin-M (OSM); Transforming growth factor beta (TGF-beta) receptor; Tumor necrosis factor (TNF) alpha
SignaLink pathways: Notch; Receptor tyrosine kinase; TNF pathway